Cytochrome b (gene CYTB, UniProt Q3L5V2, BMDBP01467)

Organism: Bos taurus
Type: enzyme
General function: Energy production and conversion
Specific function: Component of the ubiquinol-cytochrome c reductase complex (complex III or cytochrome b-c1 complex) that is part of the mitochondrial respiratory chain. The b-c1 complex mediates electron transfer from ubiquinol to cytochrome c. Contributes to the generation of a proton gradient across the mitochondrial membrane that is then used for ATP synthesis.

Associated metabolites
Heme